PMID:30655546 mouse
Organism: Mus musculus
Type: Gene Ontology causal activity model
Gene products: Kat5, Marcks, Sirt2

Activities:
1. activity of Kat5 [mutant phenotype: PMID 30655546]
   part of: cellular response to glucose stimulus [PMID 30655546]
2. activity of Kat5 [mutant phenotype: PMID 30655546]
   part of: protein acetylation (input Marcks) [PMID 30655546]
3. activity of Sirt2 [mutant phenotype: PMID 30655546]
   part of: protein deacetylation [PMID 30655546]
4. activity of Marcks [direct assay: PMID 30655546]
   occurs in: organelle [PMID 30655546]
5. activity of Marcks [direct assay: PMID 30655546]
   part of: mitochondrion organization [PMID 30655546]
6. activity of Marcks [direct assay: PMID 30655546]
   part of: response to endoplasmic reticulum stress [PMID 30655546]
7. activity of Marcks [mutant phenotype: PMID 30655546]
   part of: apoptotic process [PMID 30655546]
8. activity of Marcks [mutant phenotype: PMID 30655546]
   part of: neurogenesis [PMID 30655546]
9. activity of Marcks [mutant phenotype: PMID 30655546]
   part of: neural tube development [PMID 30655546]
10. activity of Kat5 [direct assay: PMID 30655546]
   part of: neural tube development [PMID 30655546]
11. activity of Kat5 [direct assay: PMID 30655546]
   part of: neurogenesis [PMID 30655546]
12. activity of Kat5 [direct assay: PMID 30655546]
   part of: apoptotic process [PMID 30655546]